Drug group: Propafenone
KEGG drug group DG00200

Class
- Cardiovascular agent
- DG01653  Antiarrhythmics
- DG01652  Class I antiarrhythmic agent
- DG01650  Class Ic antiarrhythmic agent
- Metabolizing enzyme substrate
- DG01892  CYP1A2 substrate
- DG01644  CYP2D6 substrate
- DG01633  CYP3A/CYP3A4 substrate
- DG02913  CYP3A4 substrate

Members
- D08435  Propafenone (INN)
- D00640  Propafenone hydrochloride (JP19/USP)  <JP/US>

Comment
- ATC code: C01BC03
